Candidate Homo sapiens genes, from OCR of the figure and alias matching: ERF, MYC, MYB, TF

Caption: Simplified model for extracellular phytohormones that regulate enzyme-encoding genes or TFs in phytohormone biosynthesis by signal transduction pathways. a Auxin: SCFTIR1/AFB complex. b Gibberellin: SCFSLY1 complex. c Jasmonates: SCFCOL1 complex. d The downstream TFs in the phytohormone signal transduction pathway are involved in the TF circular control units that regulate enzyme-encoding genes in EAPCN. e Mediator complex regulates a wide range of signaling pathways by selectively interacting with specific TFs in phytohormone signal transduction pathways
Paper: The Arabidopsis phytohormone crosstalk network involves a consecutive metabolic route and circular control units of transcription factors that regulate enzyme-encoding genes. Xun Yue, et al. BMC Syst Biol. 2016;10(1):87. PMC5009710, F6
Pathway figure: Simplified model for extracellular phytohormones that regulate enzyme-encoding genes or TFs in phytohormone biosynthesis by signal transduction pathways
